Regulated entity: GYS2
Type: protein
Organism: Homo sapiens
Identifier: P54840
Protein name: Glycogen [starch] synthase, liver

Curated causal relations that act on it:
PPP1R3B (Protein phosphatase 1 regulatory subunit 3B) up-regulates GYS2 by binding.
  Evidence (PMID 36551183; Homo sapiens, liver): In the liver, PTG and PPP1R3B(GL)are expressed at roughly equivalent levels [55], and they jointly promote hepatic glycogen mobilization and storage. PTG overexpression significantly increased glycogen content, mainly due to its ability to promote the redistribution of PP1 and glycogen synthase to glycogen granules, significantly increasing GS activity and glycogen synthesis (Figure 2)

PPP1R3C (Protein phosphatase 1 regulatory subunit 3C) up-regulates GYS2 by binding.
  Evidence (PMID 36551183; Homo sapiens, liver): In the liver, PTG and PPP1R3B(GL)are expressed at roughly equivalent levels [55], and they jointly promote hepatic glycogen mobilization and storage. PTG overexpression significantly increased glycogen content, mainly due to its ability to promote the redistribution of PP1 and glycogen synthase to glycogen granules, significantly increasing GS activity and glycogen synthesis (Figure 2)

AMPK (complex: PRKAB2, PRKAG1, PRKAA2, PRKAA1, PRKAG3, PRKAG2, PRKAB1) down-regulates the activity of GYS2 by phosphorylation at Ser8 (MLRGRSLsVTSLGGL).
  Evidence (PMID 22233421; in vitro): Recombinant muscle GYS1 (glycogen synthase 1) and recombinant liver GYS2 were phosphorylated by recombinant AMPK (AMP-activated protein kinase) in a time-dependent manner and to a similar stoichiometry. The phosphorylation site in GYS2 was identified as Ser7, which lies in a favourable consensus for phosphorylation by AMPK. Phosphorylation of GYS1 or GYS2 by AMPK led to enzyme inactivation by decreasing the affinity for both UDP-Glc (UDP-glucose) [assayed in the absence of Glc-6-P (glucose-6-phosphate)] and Glc-6-P (assayed at low UDP-Glc concentrations).